# NCFP
Type: synthetic organic

Targets:
- mGlu5 receptor [Grm5] (allosteric modulator, positive; pEC50 6.4; rat; EC50 with low mGlu5 expression; PMID 23348500)
- mGlu5 receptor [Grm5] (allosteric modulator, positive; pEC50 6.7; rat; EC50 with high mGlu5 expression; PMID 23348500)
- mGlu5 receptor [Grm5] (allosteric modulator, positive; pEC50 6.0; rat; EC50  from assay using rat astrocytes; PMID 23348500)